Particulate Matter (part 39 of 42)
Mus musculus, Comparative Toxicogenomics Database, MeSH D052638

- Particulate Matter results in increased initiation of primordial ovarian follicle growth, in Ovary (PMID 36243239)
- Berberine inhibits the reaction [Particulate Matter results in increased lactate dehydrogenase activity], in Blood (PMID 37839514)
- Particulate Matter results in increased lactate dehydrogenase activity, in Blood (PMID 37839514)
- [Tobacco Smoke Pollution results in increased abundance of Particulate Matter] which affects lactate metabolic process, in Lung (PMID 35787437)
- [[Tobacco Smoke Pollution results in increased abundance of Particulate Matter] which affects lactate metabolic process] which results in increased abundance of Lactic Acid, in Lung (PMID 35787437)
- [Air Pollutants results in increased abundance of Particulate Matter] which results in decreased learning (PMID 32569800)
- Particulate Matter results in increased leukocyte adhesion to vascular endothelial cell, in Human Umbilical Vein Endothelial Cells (PMID 30447258)
- VCAM1 protein affects the reaction [Particulate Matter results in increased leukocyte adhesion to vascular endothelial cell], in Human Umbilical Vein Endothelial Cells (PMID 30447258)
- nickel sulfate promotes the reaction [Particulate Matter results in increased leukocyte adhesive activation], in Muscle, Skeletal, Microvessels (PMID 23126276)
- Particulate Matter promotes the reaction [nickel sulfate results in increased leukocyte adhesive activation], in Muscle, Skeletal, Microvessels (PMID 23126276)
- Particulate Matter results in increased leukocyte adhesive activation, in Muscle, Skeletal, Microvessels (PMID 23126276)
- Acetylcysteine inhibits the reaction [Particulate Matter results in increased leukocyte migration], in Lung (PMID 17620185)
- Acetylcysteine inhibits the reaction [[PRKAA2 protein affects the susceptibility to [Air Pollutants results in increased abundance of Particulate Matter]] which affects leukocyte migration], in Lung (PMID 29753072)
- CCR2 gene mutant form inhibits the reaction [Particulate Matter results in increased leukocyte migration], in Lung, Monocytes (PMID 21906792)
- CCR6 gene mutant form inhibits the reaction [Particulate Matter results in increased leukocyte migration], in Lung, Monocytes (PMID 21906792)
- Particulate Matter results in increased leukocyte migration, in Lung, Monocytes (PMID 21906792)
- Particulate Matter results in increased leukocyte migration, in Lung (PMID 15798890, 17620185)
- [PRKAA2 protein affects the susceptibility to [Air Pollutants results in increased abundance of Particulate Matter]] which affects leukocyte migration, in Lung (PMID 29753072)
- TREM2 protein affects the reaction [[[Vehicle Emissions results in increased abundance of Particulate Matter] which results in increased leukocyte migration involved in immune response] which results in increased neutrophil migration], in Lung (PMID 33222683)
- [Vehicle Emissions results in increased abundance of Particulate Matter] which results in increased leukocyte migration involved in immune response, in Lung (PMID 33222683)
- [3-methyladenine co-treated with Taurine] inhibits the reaction [Particulate Matter results in increased leukocyte migration involved in inflammatory response], in Lung (PMID 29078374)
- 3-methyladenine inhibits the reaction [Particulate Matter results in increased leukocyte migration involved in inflammatory response], in Lung (PMID 28867211)
- AHR protein affects the reaction [Particulate Matter promotes the reaction [Antigens, Dermatophagoides results in increased leukocyte migration involved in inflammatory response]], in Lung (PMID 36975775)
- [[Air Pollutants results in increased abundance of Particulate Matter] which co-treated with Ovalbumin] results in increased leukocyte migration involved in inflammatory response, in Lung (PMID 36068749)
- [Air Pollutants results in increased abundance of Particulate Matter] which results in increased leukocyte migration involved in inflammatory response, in Lung (PMID 33780121, 34029838, 34416640)
- [Air Pollutants results in increased abundance of Particulate Matter] which results in increased leukocyte migration involved in inflammatory response, in Adipose Tissue, Brown (PMID 33241196)
- [Air Pollutants results in increased abundance of Particulate Matter] which results in increased leukocyte migration involved in inflammatory response, in Placenta (PMID 39002939)
- [Air Pollutants results in increased abundance of Particulate Matter] which results in increased leukocyte migration involved in inflammatory response, in Liver (PMID 39979029)
- [[Air Pollutants results in increased abundance of Particulate Matter] which results in increased leukocyte migration involved in inflammatory response] which results in increased lymphocyte migration, in Lung (PMID 33780121)
- [[Air Pollutants results in increased abundance of Particulate Matter] which results in increased leukocyte migration involved in inflammatory response] which results in increased macrophage migration, in Lung (PMID 33780121)
- [[Air Pollutants results in increased abundance of Particulate Matter] which results in increased leukocyte migration involved in inflammatory response] which results in increased macrophage migration, in Lung, Macrophages (PMID 35795853)
- [[Air Pollutants results in increased abundance of Particulate Matter] which results in increased leukocyte migration involved in inflammatory response] which results in increased neutrophil migration, in Lung (PMID 33780121)
- [[Air Pollutants results in increased abundance of Particulate Matter] which results in increased leukocyte migration involved in inflammatory response] which results in increased neutrophil migration, in Lung, Neutrophils (PMID 35795853)
- [asarum oil results in increased abundance of Oils, Volatile] inhibits the reaction [[Ovalbumin co-treated with Particulate Matter] results in increased leukocyte migration involved in inflammatory response], in Lung (PMID 35335934)
- [asarum oil results in increased abundance of Oils, Volatile] inhibits the reaction [[[Ovalbumin co-treated with Particulate Matter] results in increased leukocyte migration involved in inflammatory response] which results in increased lymphocyte migration], in Lung, Lymphocytes (PMID 35335934)
- [asarum oil results in increased abundance of Oils, Volatile] inhibits the reaction [[[Ovalbumin co-treated with Particulate Matter] results in increased leukocyte migration involved in inflammatory response] which results in increased macrophage migration], in Lung, Macrophages (PMID 35335934)
- ATM protein affects the reaction [Particulate Matter results in increased leukocyte migration involved in inflammatory response], in Lung (PMID 37483094)
- benzyloxycarbonyltyrosyl-valyl-alanyl-aspartic acid fluoromethyl ketone inhibits the reaction [[Air Pollutants results in increased abundance of Particulate Matter] which results in increased leukocyte migration involved in inflammatory response], in Lung (PMID 34029838)
- Berberine inhibits the reaction [Particulate Matter results in increased leukocyte migration involved in inflammatory response], in Lung (PMID 37839514)
- CMKLR1 protein affects the reaction [Particulate Matter results in increased leukocyte migration involved in inflammatory response], in Lung (PMID 26773141)
- [[Coal results in increased abundance of Particulate Matter] which co-treated with OVA protein] results in increased leukocyte migration involved in inflammatory response, in Lung (PMID 30713661)
- Dexamethasone inhibits the reaction [[Ovalbumin co-treated with Particulate Matter] results in increased leukocyte migration involved in inflammatory response], in Lung (PMID 35335934)
- Dexamethasone inhibits the reaction [[[Ovalbumin co-treated with Particulate Matter] results in increased leukocyte migration involved in inflammatory response] which results in increased lymphocyte migration], in Lung, Lymphocytes (PMID 35335934)
- Dexamethasone inhibits the reaction [[[Ovalbumin co-treated with Particulate Matter] results in increased leukocyte migration involved in inflammatory response] which results in increased macrophage migration], in Lung, Macrophages (PMID 35335934)
- Dexamethasone inhibits the reaction [[[Ovalbumin co-treated with Particulate Matter] results in increased leukocyte migration involved in inflammatory response] which results in increased neutrophil migration], in Lung, Neutrophils (PMID 35335934)
- Dexamethasone inhibits the reaction [[Vehicle Emissions results in increased abundance of Particulate Matter] which results in increased leukocyte migration involved in inflammatory response], in Pulmonary Alveoli (PMID 39067743)
- EGR1 protein affects the reaction [Particulate Matter results in increased leukocyte migration involved in inflammatory response], in Lung (PMID 29787794)
- IKBKB protein affects the reaction [Particulate Matter results in increased leukocyte migration involved in inflammatory response], in Lung (PMID 31095431)
- IKBKB protein affects the reaction [[Particulate Matter results in increased leukocyte migration involved in inflammatory response] which results in increased lymphocyte migration], in Lung (PMID 31095431)
- IKBKB protein affects the reaction [[Particulate Matter results in increased leukocyte migration involved in inflammatory response] which results in increased macrophage migration], in Lung (PMID 31095431)
- lupeol inhibits the reaction [[Vehicle Emissions results in increased abundance of Particulate Matter] which results in increased leukocyte migration involved in inflammatory response], in Pulmonary Alveoli (PMID 39067743)
- NSC 23766 inhibits the reaction [Particulate Matter results in increased leukocyte migration involved in inflammatory response], in Lung (PMID 31018152)
- [Ovalbumin co-treated with Particulate Matter] results in increased leukocyte migration involved in inflammatory response, in Lung (PMID 35335934)
- [[Ovalbumin co-treated with Particulate Matter] results in increased leukocyte migration involved in inflammatory response] which results in increased lymphocyte migration, in Lung, Lymphocytes (PMID 35335934)
- [[Ovalbumin co-treated with Particulate Matter] results in increased leukocyte migration involved in inflammatory response] which results in increased macrophage migration, in Lung, Macrophages (PMID 35335934)
- [[Ovalbumin co-treated with Particulate Matter] results in increased leukocyte migration involved in inflammatory response] which results in increased neutrophil migration, in Lung, Neutrophils (PMID 35335934)
- Particulate Matter affects leukocyte migration involved in inflammatory response, in Lung (PMID 23147376)
- Particulate Matter promotes the reaction [Antigens, Dermatophagoides results in increased leukocyte migration involved in inflammatory response], in Lung (PMID 24060272, 36975775)
- Particulate Matter promotes the reaction [Ovalbumin results in increased leukocyte migration involved in inflammatory response], in Lung (PMID 30969813)
- Particulate Matter promotes the reaction [[Ovalbumin results in increased leukocyte migration involved in inflammatory response] which results in increased macrophage migration], in Lung (PMID 32725971)
- Particulate Matter results in increased leukocyte migration involved in inflammatory response, in Lung (PMID 15279835, 17656681, 22262770)
- [Particulate Matter results in increased leukocyte migration involved in inflammatory response] which results in increased lymphocyte migration, in Lung (PMID 31095431)
- [Particulate Matter results in increased leukocyte migration involved in inflammatory response] which results in increased macrophage migration, in Lung (PMID 31095431)
- [Particulate Matter results in increased leukocyte migration involved in inflammatory response] which results in increased neutrophil migration, in Lung (PMID 22262770)
- salvianolic acid B inhibits the reaction [[Air Pollutants results in increased abundance of Particulate Matter] which results in increased leukocyte migration involved in inflammatory response], in Lung (PMID 35795853)
- salvianolic acid B inhibits the reaction [[[Air Pollutants results in increased abundance of Particulate Matter] which results in increased leukocyte migration involved in inflammatory response] which results in increased macrophage migration], in Lung, Macrophages (PMID 35795853)
- salvianolic acid B inhibits the reaction [[[Air Pollutants results in increased abundance of Particulate Matter] which results in increased leukocyte migration involved in inflammatory response] which results in increased neutrophil migration], in Lung, Neutrophils (PMID 35795853)
- SIRT1 protein affects the reaction [Particulate Matter results in increased leukocyte migration involved in inflammatory response], in Lung (PMID 22262770)
- SIRT1 protein affects the reaction [[Particulate Matter results in increased leukocyte migration involved in inflammatory response] which results in increased neutrophil migration], in Lung (PMID 22262770)
- spautin-1 inhibits the reaction [Particulate Matter results in increased leukocyte migration involved in inflammatory response], in Lung (PMID 28867211)
- ST2825 inhibits the reaction [[Air Pollutants results in increased abundance of Particulate Matter] which results in increased leukocyte migration involved in inflammatory response], in Lung (PMID 35795853)
- ST2825 inhibits the reaction [[[Air Pollutants results in increased abundance of Particulate Matter] which results in increased leukocyte migration involved in inflammatory response] which results in increased macrophage migration], in Lung, Macrophages (PMID 35795853)
- ST2825 inhibits the reaction [[[Air Pollutants results in increased abundance of Particulate Matter] which results in increased leukocyte migration involved in inflammatory response] which results in increased neutrophil migration], in Lung, Neutrophils (PMID 35795853)
- [Tobacco Smoke Pollution results in increased abundance of Particulate Matter] which results in increased leukocyte migration involved in inflammatory response, in Lung (PMID 35787437)
- [[Tobacco Smoke Pollution results in increased abundance of Particulate Matter] which results in increased leukocyte migration involved in inflammatory response] which results in increased neutrophil migration, in Lung (PMID 35787437)
- [Vehicle Emissions results in increased abundance of Particulate Matter] promotes the reaction [OVAL protein results in increased leukocyte migration involved in inflammatory response], in Lung, Eosinophils, Lymphocytes, Neutrophils, Macrophages (PMID 24365139)
- [Vehicle Emissions results in increased abundance of Particulate Matter] which results in increased leukocyte migration involved in inflammatory response, in Lung (PMID 33525689)
- [Vehicle Emissions results in increased abundance of Particulate Matter] which results in increased leukocyte migration involved in inflammatory response, in Pulmonary Alveoli (PMID 39067743)
- [[Vehicle Emissions results in increased abundance of Particulate Matter] which results in increased leukocyte migration involved in inflammatory response] which affects macrophage migration, in Lung (PMID 33525689)
- [[Vehicle Emissions results in increased abundance of Particulate Matter] which results in increased leukocyte migration involved in inflammatory response] which results in increased neutrophil migration, in Lung (PMID 33222683, 33525689)
- [[Vehicle Emissions results in increased abundance of Particulate Matter] which results in increased uptake of Particulate Matter] which results in increased leukocyte migration involved in inflammatory response, in Lung (PMID 33525689)
- Vitamin D inhibits the reaction [Particulate Matter results in increased leukocyte migration involved in inflammatory response], in Lung (PMID 30698894)
- Acetylcysteine inhibits the reaction [[[Air Pollutants results in increased abundance of Particulate Matter] which results in increased lipid catabolic process] which results in increased abundance of 4-hydroxy-2-nonenal], in Lung (PMID 29753072)
- Acetylcysteine inhibits the reaction [PRKAA2 protein affects the reaction [[[Air Pollutants results in increased abundance of Particulate Matter] which results in increased lipid catabolic process] which results in increased abundance of 4-hydroxy-2-nonenal]], in Lung (PMID 29753072)
- [Air Pollutants results in increased abundance of Particulate Matter] promotes the reaction [[Lipopolysaccharides affects lipid catabolic process] which results in increased abundance of Malondialdehyde], in Spleen (PMID 35098763)
- [Air Pollutants results in increased abundance of Particulate Matter] which affects lipid catabolic process, in Kidney (PMID 35098763)
- [[Air Pollutants results in increased abundance of Particulate Matter] which affects lipid catabolic process] which results in increased abundance of Malondialdehyde, in Kidney (PMID 35098763)
- [[Air Pollutants results in increased abundance of Particulate Matter] which co-treated with Lipopolysaccharides] affects lipid catabolic process, in Kidney (PMID 35098763)
- [[[Air Pollutants results in increased abundance of Particulate Matter] which co-treated with Lipopolysaccharides] affects lipid catabolic process] which results in increased abundance of Malondialdehyde, in Kidney (PMID 35098763)
- [Air Pollutants results in increased abundance of Particulate Matter] which results in increased lipid catabolic process, in Lung (PMID 29753072)
- [Air Pollutants results in increased abundance of Particulate Matter] which results in increased lipid catabolic process, in Plasma (PMID 30391838)
- [Air Pollutants results in increased abundance of Particulate Matter] which results in increased lipid catabolic process, in Brain, Olfactory Bulb (PMID 30391838)
- [Air Pollutants results in increased abundance of Particulate Matter] which results in increased lipid catabolic process, in Brain, Hippocampus (PMID 30391838)
- [Air Pollutants results in increased abundance of Particulate Matter] which results in increased lipid catabolic process, in Heart (PMID 29753072)
- [[Air Pollutants results in increased abundance of Particulate Matter] which results in increased lipid catabolic process] which results in increased abundance of 4-hydroxy-2-nonenal, in Lung (PMID 29753072)
- [[Air Pollutants results in increased abundance of Particulate Matter] which results in increased lipid catabolic process] which results in increased abundance of 4-hydroxy-2-nonenal, in Heart (PMID 29753072)
- [[Air Pollutants results in increased abundance of Particulate Matter] which results in increased lipid catabolic process] which results in increased abundance of Malondialdehyde, in Plasma (PMID 30391838)
- [[Air Pollutants results in increased abundance of Particulate Matter] which results in increased lipid catabolic process] which results in increased abundance of Malondialdehyde, in Brain, Olfactory Bulb (PMID 30391838)
- [[Air Pollutants results in increased abundance of Particulate Matter] which results in increased lipid catabolic process] which results in increased abundance of Malondialdehyde, in Brain, Hippocampus (PMID 30391838)
- Particulate Matter affects lipid catabolic process, in Substantia Nigra (PMID 33823232)
- [Particulate Matter affects lipid catabolic process] which results in increased abundance of Malondialdehyde, in Substantia Nigra (PMID 33823232)
- PRKAA2 protein affects the reaction [[[Air Pollutants results in increased abundance of Particulate Matter] which results in increased lipid catabolic process] which results in increased abundance of 4-hydroxy-2-nonenal], in Lung (PMID 29753072)
- PRKAA2 protein affects the reaction [[[Air Pollutants results in increased abundance of Particulate Matter] which results in increased lipid catabolic process] which results in increased abundance of 4-hydroxy-2-nonenal], in Heart (PMID 29753072)
- [Rotenone co-treated with Particulate Matter] affects lipid catabolic process, in Substantia Nigra (PMID 33823232)
- [[Rotenone co-treated with Particulate Matter] affects lipid catabolic process] which results in increased abundance of Malondialdehyde, in Substantia Nigra (PMID 33823232)
- Sirolimus inhibits the reaction [[[Rotenone co-treated with Particulate Matter] affects lipid catabolic process] which results in increased abundance of Malondialdehyde], in Substantia Nigra (PMID 33823232)
- [Air Pollutants results in increased abundance of Particulate Matter] which results in decreased lipid droplet formation, in Liver (PMID 36858098)
- [Air Pollutants results in increased abundance of Particulate Matter] which results in increased lipid droplet formation, in Adipose Tissue, Brown (PMID 33241196)
- [[Air Pollutants results in increased abundance of Particulate Matter] which results in increased susceptibility to Dietary Fats] which results in increased lipid droplet formation, in Liver (PMID 37062408)
- LTA protein affects the reaction [Particulate Matter results in increased lipid droplet formation], in Adipose Tissue, Brown (PMID 28917655)
- NLRP3 protein affects the reaction [[[Air Pollutants results in increased abundance of Particulate Matter] which results in increased susceptibility to Dietary Fats] which results in increased lipid droplet formation], in Liver (PMID 37062408)
- Particulate Matter results in increased lipid droplet formation, in Adipose Tissue, Brown (PMID 28917655)
- TNF protein affects the reaction [Particulate Matter results in increased lipid droplet formation], in Adipose Tissue, Brown (PMID 28917655)
- [Air Pollutants results in increased abundance of Particulate Matter] which affects lipid metabolic process, in Liver (PMID 36858098)
- [[Air Pollutants results in increased abundance of Particulate Matter] which affects lipid metabolic process] which results in decreased abundance of Triglycerides, in Liver (PMID 36858098)
- [[Air Pollutants results in increased abundance of Particulate Matter] which affects lipid metabolic process] which results in increased abundance of Cholesterol, in Liver (PMID 36858098)
- [Air Pollutants results in increased abundance of Particulate Matter] which results in increased lipid oxidation, in Microglia, Cell Line, Transformed (PMID 34037319)
- [Air Pollutants results in increased abundance of Particulate Matter] which results in increased lipid oxidation, in Neural Stem Cells, Cell Line, Tumor (PMID 35608139)
- [[Air Pollutants results in increased abundance of Particulate Matter] which results in increased lipid oxidation] which results in increased abundance of Malondialdehyde, in Microglia, Cell Line, Transformed (PMID 34037319)
- [[Air Pollutants results in increased abundance of Particulate Matter] which results in increased lipid oxidation] which results in increased abundance of Malondialdehyde, in Neural Stem Cells, Cell Line, Tumor (PMID 35608139)
- [chelex results in decreased abundance of Metals] inhibits the reaction [Particulate Matter results in increased lipid oxidation], in Lung (PMID 26735168)
- [chelex results in decreased abundance of Metals] inhibits the reaction [[Particulate Matter results in increased lipid oxidation] which results in increased abundance of Malondialdehyde], in Lung (PMID 26735168)
- Oils, Volatile inhibits the reaction [[Air Pollutants results in increased abundance of Particulate Matter] which results in increased lipid oxidation], in Microglia, Cell Line, Transformed (PMID 34037319)
- Oils, Volatile inhibits the reaction [[[Air Pollutants results in increased abundance of Particulate Matter] which results in increased lipid oxidation] which results in increased abundance of Malondialdehyde], in Microglia, Cell Line, Transformed (PMID 34037319)
- [[Particulate Matter co-treated with Methylene Chloride] results in increased abundance of Polycyclic Aromatic Hydrocarbons] which results in decreased lipid oxidation, in Liver (PMID 29335169)
- [[[Particulate Matter co-treated with Methylene Chloride] results in increased abundance of Polycyclic Aromatic Hydrocarbons] which results in decreased lipid oxidation] which results in decreased abundance of Malondialdehyde, in Liver (PMID 29335169)
- [[Particulate Matter co-treated with Methylene Chloride] results in increased abundance of Polycyclic Aromatic Hydrocarbons] which results in increased lipid oxidation, in Lung (PMID 29335169)
- [[[Particulate Matter co-treated with Methylene Chloride] results in increased abundance of Polycyclic Aromatic Hydrocarbons] which results in increased lipid oxidation] which results in increased abundance of Malondialdehyde, in Lung (PMID 29335169)
- Particulate Matter results in increased lipid oxidation, in Olfactory Bulb (PMID 27865893)
- Particulate Matter results in increased lipid oxidation, in Hippocampus (PMID 27865893)
- Particulate Matter results in increased lipid oxidation, in Cerebellum (PMID 27865893)
- Particulate Matter results in increased lipid oxidation, in Corpus Striatum (PMID 27865893)
- Particulate Matter results in increased lipid oxidation, in Heart (PMID 29540651, 35285579)
- Particulate Matter results in increased lipid oxidation, in Lung (PMID 26735168)
- [Particulate Matter results in increased lipid oxidation] which results in increased abundance of Malondialdehyde, in Olfactory Bulb (PMID 27865893)
- [Particulate Matter results in increased lipid oxidation] which results in increased abundance of Malondialdehyde, in Hippocampus (PMID 27865893)
- [Particulate Matter results in increased lipid oxidation] which results in increased abundance of Malondialdehyde, in Cerebellum (PMID 27865893)
- [Particulate Matter results in increased lipid oxidation] which results in increased abundance of Malondialdehyde, in Corpus Striatum (PMID 27865893)
- [Particulate Matter results in increased lipid oxidation] which results in increased abundance of Malondialdehyde, in Heart (PMID 29540651, 35285579)
- [Particulate Matter results in increased lipid oxidation] which results in increased abundance of Malondialdehyde, in Lung (PMID 26735168)
- undecan-2-one inhibits the reaction [Particulate Matter results in increased lipid oxidation], in Heart (PMID 35285579)
- undecan-2-one inhibits the reaction [[Particulate Matter results in increased lipid oxidation] which results in increased abundance of Malondialdehyde], in Heart (PMID 35285579)
- [Air Pollutants results in increased abundance of Particulate Matter] which affects lipopolysaccharide metabolic process, in Serum (PMID 39979029)
- [Air Pollutants results in increased abundance of Particulate Matter] which affects lipopolysaccharide metabolic process, in Liver (PMID 39979029)
- [[Air Pollutants results in increased abundance of Particulate Matter] which affects lipopolysaccharide metabolic process] which results in increased abundance of Lipopolysaccharides, in Serum (PMID 39979029)
- [[Air Pollutants results in increased abundance of Particulate Matter] which affects lipopolysaccharide metabolic process] which results in increased abundance of Lipopolysaccharides, in Liver (PMID 39979029)
- [Air Pollutants results in increased abundance of Particulate Matter] which results in decreased locomotion involved in locomotory behavior (PMID 30391838)
- Particulate Matter affects locomotion involved in locomotory behavior (PMID 35659516)
- Particulate Matter results in increased locomotion involved in locomotory behavior (PMID 32450181)
- [Vehicle Emissions results in increased abundance of Particulate Matter] which results in increased locomotion involved in locomotory behavior (PMID 38056096)
- Particulate Matter results in decreased locomotory behavior (PMID 29337904)
- Particulate Matter results in decreased locomotory exploration behavior (PMID 24690596)
- [Air Pollutants results in increased abundance of Particulate Matter] which results in decreased lung alveolus development, in Lung (PMID 29883952)
- [asarum oil results in increased abundance of Oils, Volatile] inhibits the reaction [[Ovalbumin co-treated with Particulate Matter] results in increased lung goblet cell differentiation], in Lung, Epithelium, Goblet Cells (PMID 35335934)
- [asarum oil results in increased abundance of Oils, Volatile] inhibits the reaction [[Ovalbumin co-treated with Particulate Matter] results in increased lung goblet cell differentiation], in Trachea, Epithelium, Goblet Cells (PMID 35335934)
- Dexamethasone inhibits the reaction [[Ovalbumin co-treated with Particulate Matter] results in increased lung goblet cell differentiation], in Lung, Epithelium, Goblet Cells (PMID 35335934)
- Dexamethasone inhibits the reaction [[Ovalbumin co-treated with Particulate Matter] results in increased lung goblet cell differentiation], in Trachea, Epithelium, Goblet Cells (PMID 35335934)
- [Ovalbumin co-treated with Particulate Matter] results in increased lung goblet cell differentiation, in Lung, Epithelium, Goblet Cells (PMID 35335934)
- [Ovalbumin co-treated with Particulate Matter] results in increased lung goblet cell differentiation, in Trachea, Epithelium, Goblet Cells (PMID 35335934)
- Particulate Matter promotes the reaction [Antigens, Dermatophagoides results in increased lymphocyte activation involved in immune response], in Lung, Lymphocytes (PMID 29846732)
- Particulate Matter results in decreased lymphocyte chemotaxis, in Lung (PMID 28655636)
- Particulate Matter results in increased lymphocyte chemotaxis, in Lung (PMID 28351761)
- [[Air Pollutants results in increased abundance of Particulate Matter] which co-treated with Ovalbumin] results in increased lymphocyte migration, in Lung (PMID 36068749)
- Dexamethasone inhibits the reaction [[Ovalbumin co-treated with Particulate Matter] results in increased lymphocyte migration], in Lung, Lymphocytes (PMID 35335934)
